Pathway figure: Possible mechanisms for neuroprotective function of exercise and differences between sexes
Paper: Sex-specific variation in signaling pathways and gene expression patterns in human leukocytes in response to endotoxin and exercise. Asghar Abbasi, et al. J Neuroinflammation. 2016;13:289. PMC5105243, F2
Candidate Homo sapiens genes, from OCR of the figure and alias matching: IGF2R, FGD4, GJB6, KMO, DDIT4

Caption: Possible mechanisms for neuroprotective function of exercise and differences between sexes. DDIT4, a gene which is associated with promotion of neuroal atrophy and blocks mTOR signaling pathway to neural plasticity, was down-regulated through exercise, more so in men than in women (in luteal phase). Conversely, KMO, a pivotal enzyme of the kynurenine pathway of tryptophan metabolism, associated with induction of depression, was down-regulated in women only. Growth factors VEGFA, IGF1R, and IGF2R were also induced by exercise with minor differences between sexes. Finally, FGD4 mRNA, a myelination inducing gene, was significantly enhanced by exercise in both sexes with men showing more pronounced regulation. Overall, the observed gene expression regulations may be interpretable as neuroprotective effects of exercise
